MNXR156905: Exchange of LysValPhe

Reaction: Lys-Val-Phe (MNXM744789) [side 1] = Lys-Val-Phe (MNXM744789) [side 2]
Mass and charge balanced. Transport between compartments.

The same reaction in each source database:
- BiGG EX_lysvalphe_e (Exchange of LysValPhe): Lysyl-Valyl-Phenylalanine [model boundary] = Lysyl-Valyl-Phenylalanine [extracellular]
